Curated lipid reactions of one Homo sapiens enzyme (SwissLipids):

- N-acetyl-beta-D-glucosaminyl-(1->3)-beta-D-galactosyl-(1->4)-beta-D-glucosyl-(11)-ceramide + UDP-alpha-D-galactose => UDP + H+ + beta-D-galactosyl-(1->3)-N-acetyl-beta-D-glucosaminyl-(1->3)-beta-D-galactosyl-(1->4)-beta-D-glucosyl-(11)-ceramide [RHEA:16046]

Name of this entry: B3GALT1 (Beta-1,3-galactosyltransferase 1, Q9Y5Z6), Homo sapiens.